TMEM69 (Homo sapiens): relations recorded in Comparative Toxicogenomics Database

TMEM69 is affected by aristolochic acid A [PMID 33212167]; cisplatin [PMID 27392435]; crocidolite asbestos [PMID 29523930]; doxorubicin [PMID 29803840]; lead(0) [PMID 28903495]; nickel atom [PMID 23195993]; ozone [PMID 35430440]; paracetamol [PMID 21420995]; valproic acid [PMID 17963808, 23179753, 25979313, 29154799].